MNXR100648: Histidine transport (Na, H coupled)

Reaction: PMF (MNXM01) [side 1] + L-histidine (MNXM1107769) [side 2] + 2 Na(+) (MNXM27) [side 2] = PMF (MNXM01) [side 2] + L-histidine (MNXM1107769) [side 1] + 2 Na(+) (MNXM27) [side 1]
Mass and charge balanced. Transport between compartments.

The same reaction in each source database:
- BiGG HIStN1 (Histidine transport (Na, H coupled)): L-Histidine [cytosol] + 2 Sodium [cytosol] + H+ [extracellular] = H+ [cytosol] + L-Histidine [extracellular] + 2 Sodium [extracellular]
- VMH HIStN1: h [cytosol] + 2 Sodium [extracellular] + L-histidine [extracellular] => h [extracellular] + 2 Sodium [cytosol] + L-histidine [cytosol]
